MetaCyc pathway: CDP-ascarylose biosynthesis

4 reactions in ModelSEED biochemistry, ordered through shared intermediates.

1. rxn14203 | CDP-4-dehydro-3,6-dideoxy-D-glucose 5-epimerase | CDP-4-dehydro-3,6-dideoxy-D-glucose <=> CDP-4-dehydro-3,6-dideoxy-D-glucose epimer | EC 5.1.3.-, 5.1.3.M5; dG'0 0.0 +/- 0.0 kcal/mol (eQuilibrator)
2. rxn14262 | CDP-ascarylose:NAD+ 4-oxidoreductase | NADH + H+ + CDP-4-dehydro-3,6-dideoxy-D-glucose epimer <=> NAD + CDP-ascarylose | EC 1.1.1.-; dG'0 -2.2 +/- 0.4 kcal/mol (eQuilibrator)
3. rxn14378 | CDP-ascarylose:NADP+ 4-oxidoreductase | NADPH + H+ + CDP-4-dehydro-3,6-dideoxy-D-glucose epimer <=> NADP + CDP-ascarylose | EC 1.1.1.-; dG'0 -2.2 +/- 0.4 kcal/mol (eQuilibrator)
4. rxn25405 | RXN-9161.c | H+ + CDP-4-dehydro-3,6-dideoxy-D-glucose epimer + NADH-P-OR-NOP <=> CDP-ascarylose + NAD-P-OR-NOP | EC 1.1.1.M47

Classes: CDP-sugar Biosynthesis; Sugar Nucleotide Biosynthesis; Sugar Biosynthesis; Carbohydrate Biosynthesis

Contained in: superpathway of CDP-glucose-derived O-antigen building blocks biosynthesis